Organism: Actinobacillus succinogenes (strain ATCC 55618 / DSM 22257 / CCUG 43843 / 130Z)

Sub-pathway: CDP-diacylglycerol from sn-glycerol 3-phosphate
Step 1 of 3: Glycerol-3-phosphate acyltransferase, gene plsB (Asuc_1763), UniProt A6VQ68, EC 2.3.1.15
  sn-glycerol 3-phosphate + an acyl-CoA = a 1-acyl-sn-glycero-3-phosphate + CoA [RHEA:15325]
  Location: Cell inner membrane; Peripheral membrane protein; Cytoplasmic side
  Evidence for the pathway: by sequence model

Pathway: CDP-diacylglycerol biosynthesis (phospholipid metabolism) in Actinobacillus succinogenes (strain ATCC 55618 / DSM 22257 / CCUG 43843 / 130Z).
